EC 1.11.1.6: catalase (BRENDA) (part 2 of 14)
Reaction: 2 H2O2

Protein (continued):
- microfungus isolated from soil collected in arctic tundra; Cladosporium herbarum, Mortierella alpina, Penicillium chrysogenum, Penicillium cyclopium, Penicillium cyclopium 1, Pseudogymnoascus pannorum [Fiedurek 2003]
- microfungus isolated from soil collected in arctic tundra, 2 strains; Neonectria candida, Podila minutissima, Talaromyces islandicus [Fiedurek 2003]
- patients with acne vulgaris; Homo sapiens [Arican 2005]
- pumpkin; Cucurbita sp. [Yamaguchi 1984]
- pv. syringae 61; Pseudomonas syringae [Klotz 1995, Switala 2002]
- recombinant enzyme; Komagataella pastoris [Tan 2007]
- strain ATCC 14581; Priestia megaterium [English 1997]
- strain mt-2. Expression of the katB gene encoding isoform catalase B is specific to the stationary phase and entirely dependent on the rpoS gene, while the katA gene expressed during log phase partially requires rpoS; Pseudomonas putida, Pseudomonas putida mt-2 / ATCC 33015 / DSM 3931 / NCIB 12182 / NCIMB 12182 [Miura 1998]
- strains ATCC 17400 and PAO1, gene ccmC; Pseudomonas aeruginosa [Baert 2008]
- strains F-648 and A-3; Talaromyces piceae [Eremin 2008]
- subspecies Oceanobacillus oncorhynchi incaldaniensis, strain 20AG; Oceanobacillus oncorhynchi [Calandrelli 2008]
- three enzyme isoforms; Brassica oleracea var. gongylodes [Tayefi-Nasrabadi 2008a]
- type culture Humicola insolens, ATCC 16454; Mycothermus thermophilus [Sutay Kocabas 2009]
- A0A023UHK6; Acinetobacter sp. YS0810 [Fu 2014]
- A0A067L5U2; Jatropha curcas [Soares 2016]
- A0A0C4Y3B2; Pigmentiphaga sp. DL-8 [Dong 2015]
- A0A0C5CN62; Geobacillus sp. B1 [Jia 2016]
- A0A0K1U4S4; Scedosporium boydii [Mina 2015]
- A0A0T6DN91 (isolated from the drain pool of a plant that uses H2O2 as a bleaching agent); Psychrobacter piscatorii, Psychrobacter piscatorii T-3 [Kimoto 2012]
- A0S5U0; Hydra vulgaris [Dash 2012]
- A5XB38; Haliotis discus discus [Ekanayake 2008]
- A7LP30; Protaetia brevitarsis [Kim 2008]
- A9LSF7, A9QNB5, A9QNB6 (A9LSF7: isoform Cat3; A9QNB5: isoform Cat2; A9QNB6: isoform Cat1); Phytophthora nicotianae [Blackman 2008]
- cat (A8CFD3); Metallosphaera hakonensis [Ebara 2008]
- CAT (C8XTA9); Portunus trituberculatus [Chen 2012, Li 2016]
- CAT (P00432); Bos taurus [Purwar 2011, Riccardi 2014, Ueno 2017, Krych-Madej 2017]
- CAT (P04040); Homo sapiens [Shi 2007, Luangwattananun 2016]
- Cat (P04762); Rattus norvegicus [Kampkoetter 2008]
- Cat (Q6R2J1); Penaeus vannamei [Trasvina-Arenas 2013]
- cat (Q84DB4); Thermus thermophilus [Hidalgo 2004]
- cat-1 (Q9C168); Neurospora crassa [Dominguez 2010]
- CAT2 (Q9XHH3); Solanum lycopersicum [Tyburski 2009]
- CatA (A3REN3) (CAT-A); Oryza sativa [Ray 2012]
- catA (Q3LSM1); Aliivibrio salmonicida LFI1238 [Riise 2007]
- CATB (Q0D9C4) (isoform catalase-B); Oryza sativa [Mondal 2008]
- ctaG (P08303) (cytochrome c oxidase with catalase activity; gene ctaG); Paracoccus denitrificans, Paracoccus denitrificans AO1 [Hilbers 2013]
- D7RJ66; Serratia marcescens, Serratia marcescens SYBC08 [Zeng 2011]
- kat (O93662); Methanosarcina barkeri [Shima 1999]
- kat (Q9C4N4); Methanobrevibacter arboriphilus [Shima 2001]
- katA (P26901); Bacillus subtilis, Bacillus subtilis 168 [Yu 2016]
- katA (P42321); Proteus mirabilis [Riise 2007]
- katA (Q9AQQ9) (KatA); Bacillus subtilis, Bacillus subtilis KatA [Shi 2008]
- katB (Q8L2Z7) (pv. phaseoli, gene katA, enzyme KatA is the major enzyme of 2 different occurring in the organism); Xanthomonas campestris [Chauvatcharin 2003]
- katG (Q5LLG6); Ruegeria pomeroyi DSS-3 [Jeoung 2007]
- katG (Q8X182) (isoforms Cat-1, Cat-2, Cat-3; katG (Q8X182): isoform Cat-2); Neurospora crassa [Peraza 2002]
- katG2 (Q4F6N6) (bifunctional catalase-peroxidase KatG); Burkholderia cenocepacia [Charalabous 2007]
- L8B3D7 (originally isolated from honeybee intestine, gene katA); Bifidobacterium asteroides, Bifidobacterium asteroides JCM 8230 [Hayashi 2013]
- M4GGR7; Mycothermus thermophilus [Karakus 2018]
- O81336; Mesembryanthemum crystallinum [Niewiadomska 2008]
- Pc-kat (Q6LA34) (hyperthermophilic archaeon, facultatively anaerobic, gene katPc); Pyrobaculum calidifontis, Pyrobaculum calidifontis VA1 [Amo 2002]
- Q6RSH8 (strain ATCC MYA-826); Paracoccidioides brasiliensis [Chagas 2008]
- Q8X220; Paracoccidioides brasiliensis, Paracoccidioides brasiliensis ATCC MYA-826 [Chagas 2010]
- Q8X220 (Pb01, ATCC-MYA-826); Paracoccidioides brasiliensis, Paracoccidioides brasiliensis Pb01 ATCC -MYA-826 [Moreira 2004]
- vktA (Q9FAZ3) (catalase VktA); Vibrio rumoiensis [Ichise 2008]

Reaction and mechanism:
- 2 H2O2 = O2 + 2 H2O (reaction mechanism, overview); Mycothermus thermophilus [Yuzugullu 2013]

Natural substrates and products:
- CcmC is a key determinant for cytochrome c biogenesis, pyoverdine maturation, and expression of some quorum sensing-regulated traits; Pseudomonas aeruginosa [Baert 2008]
- adenine deaminase, EC 3.5.4.2, from the amidohydrolase superfamily of enzymes catalyzes the conversion of adenine to hypoxanthine and ammonia. But it also catalyzes the catalase reaction converting H2O2 to H2O and O2. [MnII/MnII]-ADEec is active as a deaminase but not as a catalase. In contrast, [FeII/FeII]-ADEec catalyzes both reactions; Escherichia coli [Kamat 2011]
- bifunctional aa3 cytochrome c oxidase, CcO, possesses a peroxidase and a catalase activity; Paracoccus denitrificans, Paracoccus denitrificans AO1 [Hilbers 2013]
- peroxidase and catalase activities are involved in direct adventitious shoot formation induced by thidiazuron in zygotic embryos; Pinus strobus [Tang 2005]
- regulation of enzyme expression and activity by drying occurs on transcriptional level, increase in enzyme activity during drying is associated with an decrease of H2O2 level and lipid peroxidation; Helianthus annuus [Bailly 2004]
- the bifunctional catalase with phenol oxidase activity catalyses the decomposition of hydrogen peroxide into oxygen and water and also oxidizes various phenolic compounds; Mycothermus thermophilus, Mycothermus thermophilus ATCC 16454 [Yuzugullu 2013]
- the enzyme has negligible inhibitory effects on endothelium-dependent relaxations in mouse isolated aorta and small mesenteric artery which are not caused by H2O2, endothelium-independent relaxations are caused by H2O2 and are abolished by the enzyme, overview; Mus musculus [Ellis 2003]
- the enzyme is involved in protection against peroxides and oxidative DNA damage, it is downregulated in biofilm cultures of Pseudomonas aeruginosa, that display up to a 105fold increase in mutability compared with planktonic cultures; Pseudomonas aeruginosa [Driffield 2008]
- 2 H2O2 -> O2 + 2 H2O; Mycothermus thermophilus, Mycothermus thermophilus ATCC 16454, Aspergillus niger, Bacillus anthracis, Bos taurus, Paracoccus denitrificans, Paracoccus denitrificans AO1, Penaeus vannamei, Hydra vulgaris, Eriocheir sinensis, Psychrobacter piscatorii, Psychrobacter piscatorii T-3, Oryza sativa, Vigna mungo, Bombyx mori, Bifidobacterium asteroides, Bifidobacterium asteroides JCM 8230, Portunus trituberculatus, Escherichia coli [Yuzugullu 2013, Preety 2014, Rahi 2011, Purwar 2011, Hilbers 2013, Trasvina-Arenas 2013, Dash 2012, Wang 2013, Kimoto 2012, Ray 2012, Kandukuri 2012, Tuekel 2013, Nabizadeh 2011, Hayashi 2013, Chen 2012, Andre 2013, Cantemir 2013, Karakus 2018]
- 2 H2O2 -> O2 + 2 H2O (via intermediate Compound I); Bos taurus [Krych 2013]
- H2O2 -> O2 + H2O; Aspergillus nidulans, Komagataella pastoris, Methanobrevibacter arboriphilus, Beta vulgaris var. cicla, Vibrio rumoiensis, Pisum sativum, Pseudomonas syringae, Capra capra, Kloeckera sp., Kloeckera sp. 2201, Escherichia coli, Rhodobacter capsulatus, Micrococcus luteus, Rhodospirillum rubrum, Cucurbita sp., Aspergillus niger, Candida tropicalis, Neurospora crassa, Lens culinaris, Bos taurus, Equus caballus, Homo sapiens, Saccharomyces cerevisiae, Pseudomonas aeruginosa, Serratia marcescens, Brucella abortus, Proteus mirabilis, Bacteroides fragilis, Helicobacter pylori, Xanthomonas campestris, Bordetella pertussis, Listeria seeligeri, Penicillium chrysogenum, Talaromyces islandicus, Pseudogymnoascus pannorum, Mortierella alpina, Cladosporium herbarum, Neonectria candida, Podila minutissima, Sclerotiniaceae sp., Bacillus sp. (in: Bacteria), Bacillus sp. (in: Bacteria) 13, Mus musculus, Listeria monocytogenes, Listeria monocytogenes F2365, Solanum tuberosum [Peraza 2002, Potapovich 2001, Shima 2001, Dincer 2001, Calera 2000, Yumoto 2000, Corpas 1999, Klotz 1995, Chatterjee 1993, Mozaffar 1986, Nadler 1986, Yamaguchi 1984, Kikuchi-Torii 1982, Yamada 1982, Jacob 1979b, Miyahara 1978, Schiefer 1976, Schonbaum 1976, Switala 2002, Fiedurek 2003, Ogawa 2004, Ellis 2003, Gebicka 2004, Azizoglu 2010, Bhate 2010]
- H2O2 -> O2 + H2O; further papers [Dominguez 2010]
- H2O2 -> O2 + H2O (H2O2 decomposition is accompanied by enzyme inactivation which can be minimized in vitro by immobilization of the enzyme); Talaromyces piceae, Talaromyces piceae F-648 [Eremin 2004]
- H2O2 -> O2 + H2O (KatA catalase important for resistance of planctonic and biofilm cells to H2O2); Pseudomonas aeruginosa [Elkins 1999]
- H2O2 -> O2 + H2O (abnormal reaction kinetics); Homo sapiens [Aebi 1984, Aebi 1983]
- H2O2 -> O2 + H2O (bifunctional catalase-peroxidase); Halobacterium salinarum, Rhodobacter capsulatus, Zavarzinia compransoris, Escherichia coli [Brown-Petersen 1993, Hochman 1987, Nies 1982, Claiborne 1979]
- H2O2 -> O2 + H2O (detoxification and protection enzyme); Helicobacter pylori, Helicobacter pylori Taiwanese TW-34 [Wu 2004]
- H2O2 -> O2 + H2O (detoxification enzyme); Trigonopsis variabilis, Pyrobaculum calidifontis, Pyrobaculum calidifontis VA1, Klebsiella pneumoniae, Klebsiella pneumoniae IFO 14940 [Monti 2003, Amo 2002, Mizobuchi 2003]
- H2O2 -> O2 + H2O (detoxification enzyme, enzyme is naturally adapted to the cold climate of the arctic tundra); Penicillium cyclopium, Penicillium cyclopium 1 [Fiedurek 2003]
- H2O2 -> O2 + H2O (detoxification enzyme, enzyme protects the cell against high concentrations of peroxide); Enterococcus faecalis [Frankenberg 2002]
- H2O2 -> O2 + H2O (enzyme is responsible for prevention of dehydration-related oxidative damage during seed desiccation, H2O2 may play a role for enzyme expression regulation and in the transduction pathway); Helianthus annuus [Bailly 2004]
- H2O2 -> O2 + H2O (enzyme is responsible for the protection of the Helicobacter pylori cells against phagocyte attack in the gastric mucosa by disumtation of H2O2); Helicobacter pylori [Harris 2003]
- H2O2 -> O2 + H2O (essential for optimal resistance to H2O2. KatB was not produced during the normal growth cycle. Catalase activity is greater in nonmucoid than in mucoid, alginate-producing organisms. When exposed to hydrogen peroxide and, to a greater extent, paraquat, total catalase activity was elevated 7fold to 16fold, respectively); Pseudomonas aeruginosa [Brown 1995]
- H2O2 -> O2 + H2O (fungal enzyme interacts with the host, enzyme plays a role in the defense of the organism against oxygen-dependent killing mechanisms); Paracoccidioides brasiliensis, Paracoccidioides brasiliensis Pb01 ATCC -MYA-826 [Moreira 2004]
- H2O2 -> O2 + H2O (involved in acatalasemia); Canis lupus familiaris, Homo sapiens [Nakamura 2000, Aebi 1983]
- H2O2 -> O2 + H2O (monofunctional catalase); Methanosarcina barkeri, Cereibacter sphaeroides, Halobacterium salinarum [Shima 1999, Terzenbach 1998, Brown-Peterson 1995]
- H2O2 -> O2 + H2O (no peroxidase activity); Bos taurus, Neurospora crassa [Sichak 1986, Jacob 1979a]
- H2O2 -> O2 + H2O (no peroxidase-activity); Cereibacter sphaeroides [Terzenbach 1998]
- H2O2 -> O2 + H2O (one catalase-peroxidase, one catalase enzyme); Penicillium simplicissimum [Fraaije 1996]
- H2O2 -> O2 + H2O (one monofunctional, two bifunctional catalases); Escherichia coli [Meir 1985]
- H2O2 -> O2 + H2O (protective role of the enzyme); Xanthomonas campestris [Chauvatcharin 2003]
- H2O2 -> O2 + H2O (regulator of H2O2-levels or protective function for hemoglobin or other SH-proteins); Homo sapiens [Aebi 1983]
- H2O2 -> O2 + H2O (two monofunctional catalases, Cat-1 and Cat-3, one catalase-peroxidase enzyme, Cat-2); Neurospora crassa [Peraza 2002]
- H2O2 -> O2 + H2O (two monofunctional, one bifunctional catalase-peroxidase); Cytobacillus firmus, Cytobacillus firmus OF4 [Hicks 1995]

References:
[Peraza 2002] Peraza, L.; Hansberg, W. Neurospora crassa catalases, singlet oxygen and cell differentiation (2002), Biol. Chem., 383, 569-575.
[Potapovich 2001] Potapovich, M.V.; Eryomin, A.N.; Artzukevich, I.M.; Chernikevich, I.P.; Metelitza, D.I. Isolation, purification, and characterization of catalase from the methylotrophic yeast Pichia pastoris (2001), Biochemistry (Moscow), 66, 646-657.
[Shima 2001] Shima, S.; Sordel-Klippert, M.; Brioukhanov, A.; Netruspv, A.; Lindner, D.; Thauer, R.K. Characterization of a heme-dependent catalase from Methanobrevibacter arboriphilus (2001), Appl. Environ. Microbiol., 67, 3041-3045.
[Dincer 2001] Dincer, A.; Aydemir, T. Purification and characterization of catalase from chard (Beta vulgaris var. cicla) (2001), J. Enzyme Inhib., 16, 165-175.
[Nakamura 2000] Nakamura, K.; Watanabe, M.; Sasaki, Y.; Ikeda, T. Purification and characterization of liver catalase in acatalasemic beagle dog: comparison with normal dog liver catalase (2000), Int. J. Biochem. Cell Biol., 32, 89-98.
[Calera 2000] Calera, J.A.; Sanchez-Weatherby, J.; Lopez-Medrano, R.; Leal, F. Distinctive properties of the catalase B of Aspergillus nidulans (2000), FEBS Lett., 475, 117-120.
[Yumoto 2000] Yumoto, I.; Ichihashi, D.; Iwata, H.; Istokovics, A.; Ichise, N.; Matsuyama, H.; Okuyama, H.; Kawasaki, K. Purification and characterization of a catalase from the facultatively psychrophilic bacterium Vibrio rumoiensis S-1T exhibiting high catalyse activity (2000), J. Bacteriol., 182, 1903-1909.
[Shima 1999] Shima, S.; Netrusov, A.; Sordel, M.; Wicke, M.; Hartmann, G.C.; Thauer, R.K. Purification, characterization, and primary structure of a monofunctional catalase from Methanosarcina barkeri (1999), Arch. Microbiol., 171, 317-323.
[Elkins 1999] Elkins, J.G.; Hassett, D.J.; Steward, P.S.; Schweizer, H.P.; McDermott, T.R. Protective role of catalyse in Pseudomonas aeruginosa biofilm resistance to hydrogen peroxide (1999), Appl. Environ. Microbiol., 65, 4594-4600.
[Corpas 1999] Corpas, F.J.; Palma, J.M.; Sandalio, L.M.; Lopez-Huertas, E.; Romero-Puertas, M.C.; Barroso, J.B.; Del Rio, L.A. Purification of catalase from pea leaf peroxisomes: identification of five different isoforms (1999), Free Radic. Res., 31, S235-241.
[Terzenbach 1998] Terzenbach, D.P.; Blaut, M. Purification and characterization of a catalase from the nonsulfur phototrophic bacterium Rhodobacter sphaeroides ATH 2.4.1 and its role in the oxidative stress response (1998), Arch. Microbiol., 169, 503-508.
[Fraaije 1996] Fraaije, M.W.; Roubroeks, H.P.; Hagen, W.R.; Van Berkel, W.J. Purification and characterization of an intracellular catalase-peroxidase from Penicillium simplicissimum (1996), Eur. J. Biochem., 235, 192-198.
[Brown-Peterson 1995] Brown-Peterson, N.J.; Salin, M.L. Purification and characterization of a mesohalic catalase from the halophilic bacterium Halobacterium halobium (1995), J. Bacteriol., 177, 378-384.
[Hicks 1995] Hicks, D.B. Purification of three catalase isoenzymes from facultatively alkaliphilic Bacillus firmus OF4 (1995), Biochim. Biophys. Acta, 1229, 347-355.
[Klotz 1995] Klotz, M.G.; Kim, Y.C.; Katsuwon, J. Cloning, characterization and phenotypic expression in Escherichia coli of catF, which encodes the catalytic subunit of catalyse isozyme CatF of Pseudomonas syringae (1995), Appl. Microbiol. Biotechnol., 43, 656-666.
[Chatterjee 1993] Chatterjee, U.; Sanwal, G.G. Purification and characterization of catalase from goat (Capra capra) lung (1993), Mol. Cell. Biochem., 126, 125-133.
[Brown-Petersen 1993] Brown-Petersen, N.J.; Salin, M.L. Purification of a catalase-peroxidase from Halobacterium halobium: Characterization of some unique properties of the halophilic enzyme (1993), J. Bacteriol., 175, 4197-4202.
[Hochman 1987] Hochman, A.; Shemesh, A. Purification and characterization of a catalase-peroxidase from the photosynthetic bacterium Rhodopseudomonas capsulata (1987), J. Biol. Chem., 262, 6871-6876.
[Mozaffar 1986] Mozaffar, S.; Ueda, M.; Kitatsuji, K.; Shimizu, S.; Osumi, M.; Tanaka, A. Properties of catalase purified from a methanol-grown yeast, Kloeckera sp. 2201 (1986), Eur. J. Biochem., 155, 527-531.
[Nadler 1986] Nadler, V.; Goldberg, I.; Hochman, A. Comparative study of bacterial catalases (1986), Biochim. Biophys. Acta, 882, 234-241.
[Sichak 1986] Sichak, S.P.; Dounce, A.L. Analysis of the peroxidatic mode of action of catalase (1986), Arch. Biochem. Biophys., 249, 286-295.
[Meir 1985] Meir, E.; Yagil, E. Further characterization of the two catalses Escherichia coli (1985), Curr. Microbiol., 12, 315-320.
[Yamaguchi 1984] Yamaguchi, J.; Nishimura, M. Purification of glyoxysomal catalase and immunochemical comparison of glyoxysomal and leaf peroxisomal catalase in germinating pumpkin cotyledons (1984), Plant Physiol., 74, 261-267.
[Aebi 1984] Aebi, H.E. Catalase in vitro (1984), Methods Enzymol., 105, 121-126.
[Aebi 1983] Aebi, H.E. Catalase. Hydrogen-peroxide:hydrogen-peroxide oxidoreductase E.C. 1.11.1.6 (1983), Methods Enzym. Anal. , 3rd Ed. (Bergmeyer, H. U. , ed. ), 3, 373-386.
[Kikuchi-Torii 1982] Kikuchi-Torii, K.; Hayashi, S.; Nakamoto, H. Properties of Aspergillus niger catalase (1982), J. Biochem., 92, 1449-1456.
[Yamada 1982] Yamada, T.; Tanaka, A.; Fukui, S. Properties of catalase purified from whole cells and peroxisomes of n-alkane-grown Candida tropicalis (1982), Eur. J. Biochem., 125, 517-521.
[Nies 1982] Nies, D.; Schlegel, H.G. Catalase form Comamonas compransoris (1982), J. Gen. Appl. Microbiol., 28, 311-319.
[Claiborne 1979] Claiborne, A.; Fridovich, I. Purification of the o-dianisidine peroxidase from Escherichia coli B: Physicochemical characterization and analysis of its dual catalatic and peroxidatic activities (1979), J. Biol. Chem., 254, 4245-4252.
[Jacob 1979a] Jacob, G.S.; Orme-Johnson, W.H. Catalase of Neurospora crassa. 1. Induction, purification, and physical properties (1979), Biochemistry, 18, 2967-2974.
[Jacob 1979b] Jacob, G.S.; Orme-Johnson, W.H. Catalase of Neurospora crassa. 2. Electron paramagnetic resonance and chemical properties of the prosthetic group (1979), Biochemistry, 18, 2975-2980.
[Miyahara 1978] Miyahara, T.; Takeda, A.; Hachimori, A.; Samejima, T. On the heterogeneity of catalase from goat liver. Purification and characterization (1978), J. Biochem., 84, 1267-1276.
[Schiefer 1976] Schiefer, S.; Teifel, W.; Kindl, H. Plant microbody proteins, I. Purification and characterization of catalase from leaves of Lens culinaris (1976), Hoppe-Seyler's Z. Physiol. Chem., 357, 163-175.
[Schonbaum 1976] Schonbaum, G.R.; Chance, B. Catalase (1976), The Enzymes, 3rd Ed. (Boyer, P. D. , ed. ), 13, 363-408.
[Switala 2002] Switala, J.; Loewen, P.C. Diversity of properties among catalases (2002), Arch. Biochem. Biophys., 401, 145-154.
[Fiedurek 2003] Fiedurek, J.; Gromada, A.; Slomka, A.; Kornilowicz-Kowalska, T.; Kurek, E.; Melke, J. Catalase activity in arctic microfungi grown at different temperatures (2003), Acta Biol. Hung., 54, 105-112.
[Eremin 2004] Eremin, A.N.; Makarenko, M.V.; Drozhdenyuk, A.P.; Moroz, I.V.; Mikhailova, R.V. Precipitated, coprecipitated, and carbon-mineral sorbents for isolation of extracellular catalase from Penicillium piceum F-648 (2004), Appl. Biochem. Microbiol., 40, 433-440.
[Ogawa 2004] Ogawa, J.; Sulistyaningdyah, W.T.; Li, Q.S.; Tanaka, H.; Xie, S.X.; Kano, K.; Ikeda, T.; Shimizu, S. Two extracellular proteins with alkaline peroxidase activity, a novel cytochrome c and a catalase-peroxidase, from Bacillus sp. No.13 (2004), Biochim. Biophys. Acta, 1699, 65-75.
[Ellis 2003] Ellis, A.; Pannirselvam, M.; Anderson, T.J.; Triggle, C.R. Catalase has negligible inhibitory effects on endothelium-dependent relaxations in mouse isolated aorta and small mesenteric artery (2003), Br. J. Pharmacol., 140, 1193-1200.
[Chauvatcharin 2003] Chauvatcharin, N.; Vattanaviboon, P.; Switala, J.; Loewen, P.C.; Mongkolsuk, S. Cloning and characterization of katA, encoding the major monofunctional catalase from Xanthomonas campestris pv. phaseoli and characterization of the encoded catalase KatA (2003), Curr. Microbiol., 46, 83-87.
[Monti 2003] Monti, D.; Baldaro, E.; Riva, S. Separation and characterization of two catalase activities isolated from the yeast Trigonopsis variabilis (2003), Enzyme Microb. Technol., 32, 596-605.
[Wu 2004] Wu, S.C.; Huang, H.; Lin, C.C. Expression and functional characterization of Helicobacter pylori catalase from baculovirus-infected insect cells (2004), Enzyme Microb. Technol., 35, 482-487.
[Harris 2003] Harris, A.G.; Hazell, S.L. Localisation of Helicobacter pylori catalase in both the periplasm and cytoplasm, and its dependence on the twin-arginine target protein, KapA, for activity (2003), FEMS Microbiol. Lett., 229, 283-289.
[Amo 2002] Amo, T.; Atomi, H.; Imanaka, T. Unique presence of a manganese catalase in a hyperthermophilic archaeon, Pyrobaculum calidifontis VA1 (2002), J. Bacteriol., 184, 3305-3312.
[Frankenberg 2002] Frankenberg, L.; Brugna, M.; Hederstedt, L. Enterococcus faecalis heme-dependent catalase (2002), J. Bacteriol., 184, 6351-6356.
[Mizobuchi 2003] Mizobuchi, N.; Yokoigawa, K.; Harumoto, T.; Fujisawa, H.; Takagi, Y. Catalase is the bacteria-derived detoxifying substance against Paramecia-killing toxin in wheat grass powder infusion (2003), J. Eukaryot. Microbiol., 50, 299-303.
[Bailly 2004] Bailly, C.; Leymarie, J.; Lehner, A.; Rousseau, S.; Come, D.; Corbineau, F. Catalase activity and expression in developing sunflower seeds as related to drying (2004), J. Exp. Bot., 55, 475-483.
[Moreira 2004] Moreira, S.F.; Bailao, A.M.; Barbosa, M.S.; Jesuino, R.S.; Felipe, M.S.; Pereira, M.; de Almeida Soares, C.M. Monofunctional catalase P of Paracoccidioides brasiliensis: identification, characterization, molecular cloning and expression analysis (2004), Yeast, 21, 173-182.
[Gebicka 2004] Gebicka, L.; Jurgas-Grudzinska, M. Activity and stability of catalase in nonionic micellar and reverse micellar systems (2004), Z. Naturforsch. C, 59, 887-891.
[Brown 1995] Brown, S.M.; Howell, M.L.; Vasil, M.L.; et al. Cloning and characterization of the katB gene of Pseudomonas aeruginosa encoding a hydrogen peroxide-inducible catalase: purification of KatB, cellular localization, and demonstration that it is essential for optimal resistance to hydrogen peroxide (1995), J. Bacteriol., 177, 6536-6544.
[Arican 2005] Arican, O.; Kurutas, B.; Sasmaz, S. Oxidative stress in patients with acne vulgaris (2005), Mediators Inflamm., 2005, 380-384.
[Tang 2005] Tang, W.; Newton, R.J. Peroxidase and catalase activities are involved in direct adventitious shoot formation induced by thidiazuron in eastern white pine (Pinus strobus L.) zygotic embryos (2005), Plant Physiol. Biochem., 43, 760-769.
[English 1997] English, N.T.; Rankin, L.C. Antioxidant-mediated attenuation of the induction of cytochrome P450BM-3(CYP102) by ibuprofen in Bacillus megaterium ATCC 14581 (1997), Biochem. Pharmacol., 54, 443-450.
[Miura 1998] Miura, K.; Inouye, S.; Nakazawa, A. The rpoS gene regulates OP2, an operon for the lower pathway of xylene catabolism on the TOL plasmid, and the stress response in Pseudomonas putida mt-2 (1998), Mol. Gen. Genet., 259, 72-78.
[Riise 2007] Riise, E.K.; Lorentzen, M.S.; Helland, R.; Smalas, A.O.; Leiros, H.K.; Willassen, N.P. The first structure of a cold-active catalase from Vibrio salmonicida at 1.96 A reveals structural aspects of cold adaptation (2007), Acta Crystallogr. Sect. D, 63, 135-148.
[Tayefi-Nasrabadi 2008a] Tayefi-Nasrabadi, H. Catalytic properties of three catalases from kohlrabi (Brassica oleracea gongylodes) (2008), Afr. J. Biotechnol., 7, 472-475.
[Tan 2007] Tan, Q.; Song, Q.; Zhang, Y.; Wei, D. Characterization and application of D-amino acid oxidase and catalase within permeabilized Pichia pastoris cells in bioconversions (2007), Appl. Biochem. Biotechnol., 136, 279-289.
[Shi 2008] Shi, X.; Feng, M.; Zhao, Y.; Guo, X.; Zhou, P. Overexpression, purification and characterization of a recombinant secretary catalase from Bacillus subtilis (2008), Biotechnol. Lett., 30, 181-186.
[Mondal 2008] Mondal, P.; Ray, M.; Kar, M.; Sabat, S.C. Molecular identification and properties of a light-insensitive rice catalase-B expressed in E. coli (2008), Biotechnol. Lett., 30, 563-568.
[Kim 2008] Kim, B.Y.; Kim, H.J.; Lee, K.S.; Seo, S.J.; Jin, B.R. Catalase from the white-spotted flower chafer, Protaetia brevitarsis: cDNA sequence, expression, and functional characterization (2008), Comp. Biochem. Physiol. B, 149, 183-190.
[Charalabous 2007] Charalabous, P.; Risk, J.M.; Jenkins, R.; Birss, A.J.; Hart, C.A.; Smalley, J.W. Characterization of a bifunctional catalase-peroxidase of Burkholderia cenocepacia (2007), FEMS Immunol. Med. Microbiol., 50, 37-44.
[Ekanayake 2008] Ekanayake, P.M.; De Zoysa, M.; Kang, H.S.; Wan, Q.; Jee, Y.; Lee, Y.H.; Kim, S.J.; Lee, J. Cloning, characterization and tissue expression of disk abalone (Haliotis discus discus) catalase (2008), Fish Shellfish Immunol., 24, 267-278.
[Ichise 2008] Ichise, N.; Hirota, K.; Ichihashi, D.; Nodasaka, Y.; Morita, N.; Okuyama, H.; Yumoto, I. H2O2 tolerance of Vibrio rumoiensis S-1T is attributable to the cellular catalase activity (2008), J. Biosci. Bioeng., 106, 39-45.
[Blackman 2008] Blackman, L.M.; Hardham, A.R. Regulation of catalase activity and gene expression during Phytophthora nicotianae development and infection of tobacco (2008), Mol. Plant Pathol., 9, 495-510.
[Niewiadomska 2008] Niewiadomska, E.; Miszalski, Z. Partial characterization and expression of leaf catalase in the CAM-inducible halophyte Mesembryanthemum crystallinum L. (2008), Plant Physiol. Biochem., 46, 421-427.
[Shi 2007] Shi, X.L.; Feng, M.Q.; Shi, J.; Shi, Z.H.; Zhong, J.; Zhou, P. High-level expression and purification of recombinant human catalase in Pichia pastoris (2007), Protein Expr. Purif., 54, 24-29.
[Ebara 2008] Ebara, S.; Shigemori, Y. Alkali-tolerant high-activity catalase from a thermophilic bacterium and its overexpression in Escherichia coli (2008), Protein Expr. Purif., 57, 255-260.
[Driffield 2008] Driffield, K.; Miller, K.; Bostock, J.M.; O'Neill, A.J.; Chopra, I. Increased mutability of Pseudomonas aeruginosa in biofilms (2008), J. Antimicrob. Chemother., 61, 1053-1056.
[Baert 2008] Baert, B.; Baysse, C.; Matthijs, S.; Cornelis, P. Multiple phenotypic alterations caused by a c-type cytochrome maturation ccmC gene mutation in Pseudomonas aeruginosa (2008), Microbiology, 154, 127-138.
[Sutay Kocabas 2009] Sutay Kocabas, D.; Pearson, A.R.; Phillips, S.E.; Bakir, U.; Ogel, Z.B.; McPherson, M.J.; Trinh, C.H. Crystallization and preliminary X-ray analysis of a bifunctional catalase-phenol oxidase from Scytalidium thermophilum (2009), Acta Crystallogr. Sect. F, 65, 486-488.
[Tyburski 2009] Tyburski, J.; Dunajska, K.; Mazurek, P.; Piotrowska, B.; Tretyn, A. Exogenous auxin regulates H2O2 metabolism in roots of tomato (Lycopersicon esculentum Mill.) seedlings affecting the expression and activity of CuZn-superoxide dismutase, catalase, and peroxidase (2009), Acta Physiol. Plant., 31, 249-260.
[Eremin 2008] Eremin, A.; Moroz, I.; Mikhailova, R. Use of cadmium hydroxide gel for isolation of extracellular catalases from Penicillium piceum and characterization of purified enzymes (2008), Appl. Biochem. Microbiol., 44, 590-599.
[Chagas 2008] Chagas, R.F.; Bailao, A.M.; Pereira, M.; Winters, M.S.; Smullian, A.G.; Deepe, G.S.; de Almeida Soares, C.M. The catalases of Paracoccidioides brasiliensis are differentially regulated: protein activity and transcript analysis (2008), Fungal Genet. Biol., 45, 1470-1478.
[Jeoung 2007] Jeoung, J.H.; Pippig, D.A.; Martins, B.M.; Wagener, N.; Dobbek, H. HTHP: a novel class of hexameric, tyrosine-coordinated heme proteins (2007), J. Mol. Biol., 368, 1122-1131.
[Kampkoetter 2008] Kampkoetter, A.; Chovolou, Y.; Kulawik, A.; Roehrdanz, E.; Weber, N.; Proksch, P.; Waetjen, W. Isoflavone daidzein possesses no antioxidant activities in cell-free assays but induces the antioxidant enzyme catalase (2008), Nutr. Res., 28, 620-628.
[Calandrelli 2008] Calandrelli, V.; Gambacorta, A.; Romano, I.; Carratore, V.; Lama, L. A novel thermo-alkali stable catalase-peroxidase from Oceanobacillus oncorhynchi subsp. incaldaniensis: Purification and characterization (2008), World J. Microbiol. Biotechnol., 24, 2269-2275.
[Azizoglu 2010] Azizoglu, R.O.; Kathariou, S. Temperature-dependent requirement for catalase in aerobic growth of Listeria monocytogenes F2365 (2010), Appl. Environ. Microbiol., 76, 6998-7003.
[Bhate 2010] Bhate, R.; Ramasarma, T. Catalase-dependent release of half of the consumed oxygen during the activity of potato mitochondrial alternative oxidase confirms H2O2 as the product of oxygen reduction (2010), Arch. Biochem. Biophys., 495, 95-96.
[Dominguez 2010] Dominguez, L.; Sosa-Peinado, A.; Hansberg, W. Catalase evolved to concentrate H2O2 at its active site (2010), Arch. Biochem. Biophys., 500, 82-91.
[Zeng 2011] Zeng, H.W.; Cai, Y.J.; Liao, X.R.; Zhang, F.; Zhang, D.B. Production, characterization, cloning and sequence analysis of a monofunctional catalase from Serratia marcescens SYBC08 (2011), J. Basic Microbiol., 51, 205-214.
[Chagas 2010] Chagas, R.F.; Bailao, A.M.; Fernandes, K.F.; Winters, M.S.; Pereira, M.; Soares, C.M. Purification of Paracoccidioides brasiliensis catalase P: subsequent kinetic and stability studies (2010), J. Biochem., 147, 345-351.
[Yuzugullu 2013] Yuzugullu, Y.; Trinh, C.H.; Fairhurst, L.; Ogel, Z.B.; McPherson, M.J.; Pearson, A.R. Investigating the active centre of the Scytalidium thermophilum catalase (2013), Acta Crystallogr. Sect. D, 69, 369-375.
[Preety 2014] Preety, S.C.; Hooda, V. Immobilization and kinetics of catalase on calcium carbonate nanoparticles attached epoxy support (2014), Appl. Biochem. Biotechnol., 172, 115-130.
[Rahi 2011] Rahi, A.; Rehan, M.; Garg, R.; Tripathi, D.; Lynn, A.M.; Bhatnagar, R. Enzymatic characterization of catalase from Bacillus anthracis and prediction of critical residues using information theoretic measure of relative entropy (2011), Biochem. Biophys. Res. Commun., 411, 88-95.
[Purwar 2011] Purwar, N.; McGarry, J.M.; Kostera, J.; Pacheco, A.A.; Schmidt, M. Interaction of nitric oxide with catalase: structural and kinetic analysis (2011), Biochemistry, 50, 4491-4503.
[Hilbers 2013] Hilbers, F.; von der Hocht, I.; Ludwig, B.; Michel, H. True wild type and recombinant wild type cytochrome c oxidase from Paracoccus denitrificans show a 20-fold difference in their catalase activity (2013), Biochim. Biophys. Acta, 1827, 319-327.
[Trasvina-Arenas 2013] Trasvina-Arenas, C.H.; Garcia-Triana, A.; Peregrino-Uriarte, A.B.; Yepiz-Plascencia, G. White shrimp Litopenaeus vannamei catalase: gene structure, expression and activity under hypoxia and reoxygenation (2013), Comp. Biochem. Physiol. B, 164, 44-52.
[Dash 2012] Dash, B.; Phillips, T.D. Molecular characterization of a catalase from Hydra vulgaris (2012), Gene, 501, 144-152.
[Krych 2013] Krych, J.; Gebicka, L. Catalase is inhibited by flavonoids (2013), Int. J. Biol. Macromol., 58, 148-153.
[Wang 2013] Wang, M.; Wang, L.; Zhou, Z.; Gao, Y.; Wang, L.; Shi, X.; Gai, Y.; Mu, C.; Song, L. The molecular characterization of a catalase from Chinese mitten crab Eriocheir sinensis (2013), Int. J. Immunogenet., 40, 230-240.
[Kimoto 2012] Kimoto, H.; Yoshimune, K.; Matsuyma, H.; Yumoto, I. Characterization of catalase from psychrotolerant Psychrobacter piscatorii T-3 exhibiting high catalase activity (2012), Int. J. Mol. Sci., 13, 1733-1746.
[Ray 2012] Ray, M.; Mishra, P.; Das, P.; Sabat, S.C. Expression and purification of soluble bio-active rice plant catalase-A from recombinant Escherichia coli (2012), J. Biotechnol., 157, 12-19.
[Kandukuri 2012] Kandukuri, S.S.; Noor, A.; Ranjini, S.S.; Vijayalakshmi, M.A. Purification and characterization of catalase from sprouted black gram (Vigna mungo) seeds (2012), J. Chromatogr. B, 889-890, 50-54.
[Tuekel 2013] Tuekel, S.; Huerrem, F.; Yildirim, D.; Alptekin, A. Preparation of crosslinked enzyme aggregates (CLEA) of catalase and its characterization (2013), J. Mol. Catal. B, 97, 252-257.
[Nabizadeh 2011] Nabizadeh, P.; Jagadeesh Kumar, T. Fat body catalase activity as a biochemical index for the recognition of thermotolerant breeds of mulberry silkworm, Bombyx mori L. (2011), J. Therm. Biol., 36, 1-6.
[Hayashi 2013] Hayashi, K.; Maekawa, I.; Tanaka, K.; Ijyuin, S.; Shiwa, Y.; Suzuki, I.; Niimura, Y.; Kawasaki, S. Purification and characterization of oxygen-inducible haem catalase from oxygen-tolerant Bifidobacterium asteroides (2013), Microbiology, 159, 89-95.
[Chen 2012] Chen, P.; Li, J.; Liu, P.; Gao, B.; Wang, Q.; Li, J. cDNA cloning, characterization and expression analysis of catalase in swimming crab Portunus trituberculatus: cDNA cloning and expression analysis of catalase gene of Portunus trituberculatus (2012), Mol. Biol. Rep., 39, 9979-9987.
[Andre 2013] Andre, C.; Kim, S.W.; Yu, X.H.; Shanklin, J. Fusing catalase to an alkane-producing enzyme maintains enzymatic activity by converting the inhibitory byproduct H2O2 to the cosubstrate O2 (2013), Proc. Natl. Acad. Sci. USA, 110, 3191-3196.
[Cantemir 2013] Cantemir, A.; Raducan, A.; Puiu, M.; Oancea, D. Kinetics of thermal inactivation of catalase in the presence of additives (2013), Process Biochem., 48, 471-477.
[Kamat 2011] Kamat, S.S.; Holmes-Hampton, G.P.; Bagaria, A.; Kumaran, D.; Tichy, S.E.; Gheyi, T.; Zheng, X.; Bain, K.; Groshong, C.; Emtage, S.; Sauder, J.M.; Burley, S.K.; Swaminathan, S.; Lindahl, P.A.; Raushel, F.M. The catalase activity of diiron adenine deaminase (2011), Protein Sci., 20, 2080-2094.
[Riccardi 2014] Riccardi, C.M.; Cole, K.S.; Benson, K.R.; Ward, J.R.; Bassett, K.M.; Zhang, Y.; Zore, O.V.; Stromer, B.; Kasi, R.M.; Kumar, C.V. Toward "stable-on-the-table" enzymes improving key properties of catalase by covalent conjugation with poly(acrylic acid) (2014), Bioconjug. Chem., 25, 1501-1510 .
[Fu 2014] Fu, X.; Wang, W.; Hao, J.; Zhu, X.; Sun, M. Purification and characterization of catalase from marine bacterium Acinetobacter sp. YS0810 (2014), BioMed Res. Int., 2014, 409626 .
[Jia 2016] Jia, X.; Chen, J.; Lin, C.; Lin, X. Cloning, expression, and characterization of a novel thermophilic monofunctional catalase from Geobacillus sp. CHB1 (2016), BioMed Res. Int., 2016, 7535604 .
[Yu 2016] Yu, Z.; Zheng, H.; Zhao, X.; Li, S.; Xu, J.; Song, H. High level extracellular production of a recombinant alkaline catalase in E. coli BL21 under ethanol stress and its application in hydrogen peroxide removal after cotton fabrics bleaching (2016), Biores. Technol., 214, 303-310 .
[Mina 2015] Mina, S.; Marot-Leblond, A.; Cimon, B.; Fleury, M.J.; Larcher, G.; Bouchara, J.P.; Robert, R. Purification and characterization of a mycelial catalase from Scedosporium boydii, a useful tool for specific antibody detection in patients with cystic fibrosis (2015), Clin. Vaccine Immunol., 22, 37-45 .
[Luangwattananun 2016] Luangwattananun, P.; Yainoy, S.; Eiamphungporn, W.; Songtawee, N.; Buelow, L.; Ayudhya, C.I.; Prachayasittikul, V. Engineering of a novel tri-functional enzyme with MnSOD, catalase and cell-permeable activities (2016), Int. J. Biol. Macromol., 85, 451-459 .
[Ueno 2017] Ueno, M.; Sekine-Suzuki, E.; Nyui, M.; Nakanishi, I.; Matsumoto, K.I. Amplification of glutathione-mediated oxidative stress by catalase in an aqueous solution at hyperthermal temperatures (2017), J. Clin. Biochem. Nutr., 60, 93-99 .
[Krych-Madej 2017] Krych-Madej, J.; Gebicka, L. Interactions of nitrite with catalase Enzyme activity and reaction kinetics studies (2017), J. Inorg. Biochem., 171, 10-17 .
[Dong 2015] Dong, W.; Hou, Y.; Li, S.; Wang, F.; Zhou, J.; Li, Z.; Wang, Y.; Huang, F.; Fu, L.; Huang, Y.; Cui, Z. Purification, cloning, expression, and biochemical characterization of a monofunctional catalase, KatP, from Pigmentiphaga sp. DL-8 (2015), Protein Expr. Purif., 108, 54-61 .
[Li 2016] Li, M.; Wang, J.; Song, S.; Li, C. Molecular characterization of a novel nitric oxide synthase gene from Portunus trituberculatus and the roles of NO/O2(-)- generating and antioxidant systems in host immune responses to Hematodinium (2016), Fish Shellfish Immunol., 52, 263-277 .
[Hidalgo 2004] Hidalgo, A.; Betancor, L.; Moreno, R.; Zafra, O.; Cava, F.; Fernandez-Lafuente, R.; Guisan, J.; Berenguer, J. Thermus thermophilus as a cell factory for the production of a thermophilic Mn-dependent catalase which fails to be synthesized in an active form in Escherichia coli (2004), Appl. Environ. Microbiol., 70, 3839-3844 .
[Soares 2016] Soares, A.; Oliveira, J.; Gondim, D.; Domingues, D.; Machado, O.; Jacinto, T. Assessment of stress-related enzymes in response to either exogenous salicylic acid or methyl jasmonate in Jatropha curcas L. leaves, an attractive plant to produce biofuel (2016), South Afr. J. Bot., 105, 163-168 .
[Karakus 2018] Karakus, Y.; Goc, G.; Balci, S.; Yorke, B.; Trinh, C.; McPherson, M.; Pearson, A. Identification of the site of oxidase substrate binding in Scytalidium thermophilum catalase (2018), Acta Crystallogr. Sect. D, 74, 979-985 .